4-iodo-N-(4-(4-(2-methoxyphenyl)piperazin-1-yl)butyl)cinnamoylamide
Homo sapiens, Comparative Toxicogenomics Database, MeSH C477197

4-iodo-N-(4-(4-(2-methoxyphenyl)piperazin-1-yl)butyl)cinnamoylamide binds to protein:
- DRD3 (PMID 12930150)
